MNXR115699: N-acyl-aliphatic-L-amino acid amidohydrolase

Reaction: a carboxylate + an aliphatic L-amino acid = an N-acylated aliphatic-L-amino acid + H2O
Not balanced or not checked.
Compounds:
- a carboxylate (MNXM739617; metacycM:Carboxylates), CO2*, charge -1, SMILES [*]C(=O)[O-]
- an aliphatic L-amino acid (MNXM97902; metacycM:Aliphatic-L-Amino-Acids), C2H4NO2*, charge 0, SMILES [*][C@H]([NH3+])C(=O)[O-]
- an N-acylated aliphatic-L-amino acid (MNXM741771; metacycM:N-Acylated-Aliphatic-Amino-Acids), C3H2NO3*2, charge -1, SMILES [*]C(=O)N[C@@H]([*])C(=O)[O-]
- H2O (WATER; mnx:WATER), H2O, charge 0, SMILES [H]O[H]
EC numbers: 3.5.1.14 (N-acyl-aliphatic-L-amino acid amidohydrolase)

The same reaction in each source database:
- MetaCyc AMINOACYLASE-RXN: an N-acylated aliphatic-L-amino acid + H2O => a carboxylate + an aliphatic L-amino acid
